Interferon beta-1b
Homo sapiens, Comparative Toxicogenomics Database, MeSH D000068576

Interferon beta-1b results in increased phosphorylation of protein:
- STAT1, STAT3 (PMID 29031523)

Interactions in context:
- [Interferon beta-1b affects the susceptibility to nabiximols] which affects the expression of CNR2 mRNA (PMID 28716266)
- 6-hydroxy-3-O-methylkaempferol 6-O-glucopyranoside promotes the reaction [Interferon beta-1b results in increased phosphorylation of STAT1 protein] (PMID 29031523)
- 6-hydroxy-3-O-methylkaempferol 6-O-glucopyranoside inhibits the reaction [Interferon beta-1b results in increased phosphorylation of STAT3 protein] (PMID 29031523)

Effects on cell and tissue processes:
- 6-hydroxy-3-O-methylkaempferol 6-O-glucopyranoside promotes the reaction [Interferon beta-1b results in increased positive regulation of receptor signaling pathway via JAK-STAT], in Hep G2 Cells (PMID 29031523)
- Interferon beta-1b results in increased positive regulation of receptor signaling pathway via JAK-STAT, in Hep G2 Cells (PMID 29031523)
- 6-hydroxy-3-O-methylkaempferol 6-O-glucopyranoside promotes the reaction [Interferon beta-1b results in increased positive regulation of type I interferon-mediated signaling pathway], in Hep G2 Cells (PMID 29031523)
- Interferon beta-1b results in increased positive regulation of type I interferon-mediated signaling pathway, in Hep G2 Cells (PMID 29031523)
